Class: transporter

Members:
CMP-sialic acid transporter: SLC35A1 (solute carrier family 35 member A1)
UDP-galactose transporter: SLC35A2 (solute carrier family 35 member A2)
UDP-N-acetylglucosamine transporter: SLC35A3 (solute carrier family 35 member A3)
MGC2541: SLC35A4 (solute carrier family 35 member A4)
FLJ11130: SLC35A5 (solute carrier family 35 member A5)
UGTREL1: SLC35B1 (solute carrier family 35 member B1)
PAPS transporter 1: SLC35B2 (solute carrier family 35 member B2)
PAPS transporter 2: SLC35B3 (solute carrier family 35 member B3)
YEA: SLC35B4 (solute carrier family 35 member B4)
GDP-Fucose transporter: SLC35C1 (solute carrier family 35 member C1)
OVCOV1: SLC35H1 (solute carrier family 35 member H1)
UDP-glucuronic acid/UDP-N-acetylgalactosamine dual transporter: SLC35D1 (solute carrier family 35 member D1)
HFRC1: SLC35D2 (solute carrier family 35 member D2)
Fringe connection-like protein 1: SLC35D3 (solute carrier family 35 member D3)
solute carrier family 35 member E1: SLC35E1 (solute carrier family 35 member E1)
solute carrier family 35 member E2A: SLC35E2A (solute carrier family 35 member E2A (pseudogene))
solute carrier family 35 member E2B: SLC35E2B (solute carrier family 35 member E2B)
solute carrier family 35 member E3: SLC35E3 (solute carrier family 35 member E3)
solute carrier family 35 member E4: SLC35E4 (solute carrier family 35 member E4)
solute carrier family 35 member F1: SLC35F1 (solute carrier family 35 member F1)
solute carrier family 35 member F2: SLC35F2 (solute carrier family 35 member F2)
solute carrier family 35 member F3: SLC35F3 (solute carrier family 35 member F3)
solute carrier family 35 member F4: SLC35F4 (solute carrier family 35 member F4)
solute carrier family 35 member F5: SLC35F5 (solute carrier family 35 member F5)
solute carrier family 35 member F6: SLC35F6 (solute carrier family 35 member F6)
solute carrier family 35 member G1: SLC35G1 (solute carrier family 35 member G1)
solute carrier family 35 member G2: SLC35G2 (solute carrier family 35 member G2)
solute carrier family 35 member G3: SLC35G3 (solute carrier family 35 member G3)
solute carrier family 35 member G4: SLC35G4 (solute carrier family 35 member G4)
solute carrier family 35 member G5: SLC35G5 (solute carrier family 35 member G5)
solute carrier family 35 member G6: SLC35G6 (solute carrier family 35 member G6)

Target family: SLC35 family of nucleotide sugar transporters